Synthesis and degradation of Ketones Bodies in Pseudomonas putida KT2440
Subsystem of iJN746, a genome-scale metabolic model of Pseudomonas putida KT2440. It holds 3 reactions and 4 genes.

1. 3-HYDROXYBUTYRATE-DEHYDROGENASE-RXN, EC 1.1.1.30
   (R)-3-Hydroxybutanoate + NAD+ ⇌ Acetoacetate + H+ + NADH  (cytosol)
   Genes: bdhA
   Rhea 20524, 20522; KEGG R01361; MetaNetX MNXR96232

2. 3-oxoacid CoA-transferase (Succinyl-CoA: acetoacetate), EC 2.8.3.5
   Acetoacetate + Succinyl-CoA → Acetoacetyl-CoA + Succinate  (cytosol)
   Genes: PP_3123 and PP_3122
   Rhea 25481, 25483; KEGG R00410; MetaNetX MNXR102148

3. Hydroxymethylglutaryl-CoA lyase, EC 4.1.3.4
   Hydroxymethylglutaryl CoA → Acetoacetate + Acetyl-CoA  (cytosol)
   Genes: mvaB
   MetaNetX MNXR100662